Fgb: innate immunity interactions
Curated in InnateDB. Organism: Mus musculus.

Fcna interacts with Fgb (physical association). far western blotting, PMID 20375621
Fgb interacts with Mbl2 (physical association). far western blotting, PMID 20375621
Mbl1 interacts with Fgb (physical association). far western blotting, PMID 20375621